a ketone (cpd39416) in ModelSEED biochemistry

formula COR2, charge 0; SMILES *C(*)=O

Synonyms: Keton; cetone; ketones

ChEBI 17087

Formed in:
- NAD + Secondary alcohol <=> NADH + H+ + a ketone (rxn48644)
- NADP + Secondary alcohol <=> NADPH + H+ + a ketone (rxn49270)
- O2 + Secondary alcohol <=> H2O2 + a ketone (rxn49531)
- H2O + O2 + a secondary nitroalkane <=> H2O2 + Nitrite + a ketone (rxn49778)
- H+ + Secondary alcohol + oxidized coenzyme F420-(gamma-L-Glu)(n) <=> a ketone + reduced coenzyme F420-(gamma-L-Glu)(n) (rxn51036)
- a disubstituted aliphatic (S)-hydroxynitrile <=> HCN + a ketone (rxn54128)